gaboxadol
Type: synthetic organic

Targets:
- GABAA receptor α1 subunit [GABRA1] (agonist, non-selective; human)
- GABAA receptor α2 subunit [GABRA2] (agonist, non-selective; human)
- GABAA receptor α3 subunit [GABRA3] (agonist, non-selective; human)
- GABAA receptor α4 subunit [GABRA4] (agonist, non-selective; human)
- GABAA receptor α5 subunit [GABRA5] (agonist, non-selective; human)
- GABAA receptor α6 subunit [GABRA6] (agonist, non-selective; human)
- GABAA receptor δ subunit [GABRD] (agonist, full agonist, selective; human)
- GABAA receptor ρ1 subunit [GABRR1] (antagonist, non-selective; human; PMID 14604650)
- GABAA receptor ρ2 subunit [GABRR2] (antagonist, non-selective; human; PMID 14604650)
- GABAA receptor ρ3 subunit [GABRR3] (antagonist, non-selective; human; PMID 14604650)